Organism: Schizosaccharomyces pombe (strain 972 / ATCC 24843) (Fission yeast)

Sub-pathway: L-cysteine from L-serine
Step 1 of 2: Putative serine acetyltransferase, gene SPAC1039.08, UniProt Q9US33, EC 2.3.1.30
  L-serine + acetyl-CoA = O-acetyl-L-serine + CoA [RHEA:24560]
  Location: Cytoplasm. Nucleus
Step 1 of 2: Serine O-succinyltransferase, gene cys2, UniProt Q10341, EC 2.3.1.-
  succinyl-CoA + L-serine = O-succinyl-L-serine + CoA [RHEA:52820] PMID:28581482
  Location: Mitochondrion
  Function: Transfers a succinyl group from succinyl-CoA to L-serine, forming succinyl-L-serine. Also has weak serine acetyl transferase activity and homoserine succinyl transferase activity.
  Evidence for the pathway: curator inference (PMID:17622533, PMID:28581482)
Step 2 of 2: Cysteine synthase 1, gene cys11, UniProt O59701, EC 2.5.1.-, 2.5.1.47
  O-succinyl-L-serine + hydrogen sulfide = L-cysteine + succinate [RHEA:53816] PMID:28581482
  O-acetyl-L-serine + hydrogen sulfide = L-cysteine + acetate [RHEA:14829] PMID:17482430, PMID:28581482
  Cofactors: pyridoxal 5'-phosphate
  Location: Mitochondrion
  Evidence for the pathway: curator inference (PMID:14981292, PMID:28581482)

Pathway: L-cysteine biosynthesis (amino-acid biosynthesis) in Schizosaccharomyces pombe (strain 972 / ATCC 24843) (Fission yeast).
